Pathway: bacteriochlorophyll biosynthesis (light-independent)
Organism: Cereibacter sphaeroides (strain ATCC 17029 / ATH 2.4.9) (Rhodobacter sphaeroides)

Class: Porphyrin-containing compound metabolism

Member: Light-independent protochlorophyllide reductase subunit B, gene bchB (Rsph17029_1929), UniProt A3PL17, EC 1.3.7.7
  chlorophyllide a + oxidized 2[4Fe-4S]-[ferredoxin] + 2 ADP + 2 phosphate = protochlorophyllide a + reduced 2[4Fe-4S]-[ferredoxin] + 2 ATP + 2 H2O [RHEA:28202]
  Cofactors: [4Fe-4S] cluster
  Evidence for the pathway: by sequence model
Member: Light-independent protochlorophyllide reductase iron-sulfur ATP-binding protein, gene bchL (Rsph17029_1931), UniProt A3PL19, EC 1.3.7.7
  chlorophyllide a + oxidized 2[4Fe-4S]-[ferredoxin] + 2 ADP + 2 phosphate = protochlorophyllide a + reduced 2[4Fe-4S]-[ferredoxin] + 2 ATP + 2 H2O [RHEA:28202]
  Cofactors: [4Fe-4S] cluster
  Evidence for the pathway: by sequence model
Member: Light-independent protochlorophyllide reductase subunit N, gene bchN (Rsph17029_1928), UniProt A3PL16, EC 1.3.7.7
  chlorophyllide a + oxidized 2[4Fe-4S]-[ferredoxin] + 2 ADP + 2 phosphate = protochlorophyllide a + reduced 2[4Fe-4S]-[ferredoxin] + 2 ATP + 2 H2O [RHEA:28202]
  Cofactors: [4Fe-4S] cluster
  Evidence for the pathway: by sequence model
